# LtbR regulon

Organism: Arthrobacter chlorophenolicus A6
Source: RegPrecise 3
Regulator type: Transcription factor
Regulation mode: repressor
Size: 4 genes in 3 operons
Method: comparative genomics reconstruction; positions are relative to the first gene's start codon

Regulated operons:
- PF00324. Site: CGTCTCACTATTCGGGACG at -92 (score 5.4). Genes: PF00324 (Achl_2785): Predicted amino acid permease.
- ltbR. Site: CATCTCAGATAATGAGACG at -32 (score 5.6). Genes: ltbR (Achl_2257): Leucine and tryptophan biosynthesis transcriptional regulator LtbR, IclR family.
- leuC-leuD. Site: CGTCTCATTATCTGAGATG at -100 (score 5.6). Genes: leuC (Achl_2256): 3-isopropylmalate dehydratase large subunit (EC 4.2.1.33); leuD (Achl_2255): 3-isopropylmalate dehydratase small subunit (EC 4.2.1.33).

Biological process: Leucine biosynthesis
Regulator family: IclR
Regulator locus tag: Achl_2257
Regulog: LtbR - Micrococcineae
